enabled by apex1 Drer
Organism: Danio rerio
Type: Gene Ontology causal activity model

Activities:
1. DNA-(apurinic or apyrimidinic site) endonuclease activity, enabled by apex1 [PMID 33842455]

Gene products: apex1